MNXR153468: reaction in the MetaNetX namespace

Reaction: NADP(+) (MNXM5) + Coenzyme ferredoxin 420-2 (reduced) (MNXM89983) = Coenzyme ferredoxin 420-2 (oxidized) (MNXM735034) + NADPH (MNXM738702)
Not balanced or not checked.
Compounds:
- NADP(+) (MNXM5; chebi:58349), C21H25N7O17P3, charge -3, SMILES NC(=O)C1=CC=C[N+]([C@@H]2O[C@H](COP(=O)([O-])OP(=O)([O-])OC[C@H]3O[C@@H](N4C=NC5=C4N=CN=C5N)[C@H](OP(=O)([O-])[O-])[C@@H]3O)[C@@H](O)[C@H]2O)=C1
- Coenzyme ferredoxin 420-2 (reduced) (MNXM89983; biggM:f420_2h2)
- Coenzyme ferredoxin 420-2 (oxidized) (MNXM735034; biggM:f420_2)
- NADPH (MNXM738702; chebi:57783), C21H26N7O17P3, charge -4, SMILES NC(=O)C1=CN([C@@H]2O[C@H](COP(=O)([O-])OP(=O)([O-])OC[C@H]3O[C@@H](N4C=NC5=C4N=CN=C5N)[C@H](OP(=O)([O-])[O-])[C@@H]3O)[C@@H](O)[C@H]2O)C=CC1

The same reaction in each source database:
- BiGG F4NPR: Nicotinamide adenine dinucleotide phosphate + Coenzyme ferredoxin 420-2 (reduced) = H+ + Nicotinamide adenine dinucleotide phosphate - reduced + Coenzyme ferredoxin 420-2 (oxidized)
